iYali: Transport, mitochondrial membrane
Organism: Yarrowia lipolytica
2 reactions.

reaction | equation | compartment | EC | gene rule | PMID
y103672: diglyceride transport, mitochondrial membrane-cytoplasm | diglyceride [mitochondrial membrane] <=> diglyceride [cytoplasm] | several | - | - | -
y300020: linoleoyl-CoA transport, cytoplasm-mitochondrial membrane | linoleoyl-CoA [cytoplasm] <=> linoleoyl-CoA [mitochondrial membrane] | several | - | - | -